Afp: innate immunity interactions
Curated in InnateDB. Organism: Mus musculus.

Complex of 3 interactors (physical association; Afp dna). chromatin immunoprecipitation assay, hepatoma cell line, PMID 14521963